Ligand: lenrispodun
Type: synthetic organic

Targets:
- phosphodiesterase 1B [PDE1B] (inhibitor, inhibition, selective; pIC50 10.2; human; PMID 26789933)
- phosphodiesterase 4A [PDE4A] (inhibitor, inhibition; pIC50 6.8; human; PMID 26789933)